Complex: High-throughput cluster 148
Organism: Saccharomyces cerevisiae S288C
Source: YHTP2008, clusters from affinity purification and mass spectrometry

Subunits:
1. SCP160
2. SSZ1
3. ZUO1

Related known complex: Ribosome-associated complex (RAC)